glycyl-L-glutamate + H2O = glycine + L-glutamate
Rhea reaction RHEA:36463

Left side:
- glycyl-L-glutamate [Gly-Glu(1−)]: CHEBI:73784; formula C7H11N2O5, charge -1; SMILES [NH3+]CC(=O)N[C@@H](CCC(=O)[O-])C(=O)[O-]
- H2O [water]: CHEBI:15377; formula H2O, charge 0; SMILES O
Right side:
- glycine [glycine zwitterion]: CHEBI:57305; formula C2H5NO2, charge 0; SMILES [NH3+]CC(=O)[O-]
- L-glutamate [L-glutamate(1−)]: CHEBI:29985; formula C5H8NO4, charge -1; SMILES [NH3+][C@@H](CCC(=O)[O-])C(=O)[O-]
Reaction SMILES (left to right): [NH3+]CC(=O)N[C@@H](CCC(=O)[O-])C(=O)[O-].[H]O[H]>>[NH3+]CC(=O)[O-].[NH3+][C@@H](CCC(=O)[O-])C(=O)[O-]
Status: approved, chemically balanced.
Cross-references: MetaCyc RXN0-6984
